Reaction: alpha-meroacyl-3-mycolate-ppm + H2O = Polyprenyl-mannose + alpha-meroacyl-3-mycolate
Not balanced or not checked.
Compounds:
- alpha-meroacyl-3-mycolate-ppm (MNXM15943; seedM:cpd16904)
- H2O (WATER; mnx:WATER), H2O, charge 0, SMILES [H]O[H]
- Polyprenyl-mannose (MNXM2417; seedM:cpd16973)
- alpha-meroacyl-3-mycolate (MNXM8291; seedM:cpd16903)

The same reaction in each source database:
- ModelSEED: H+ + alpha-meroacyl-3-mycolate + Polyprenyl-mannose = H2O + alpha-meroacyl-3-mycolate-ppm

Names: PPM-mycolate-synthase; PPMMS2

Source identifiers: ModelSEED rxn13522
MetaNetX MNXR137563
